Phytochemical, biological, and medicinal attributes of phytoecdysteroids: An updated review
The phytochemical, biological, and medicinal attributes of phytoecdysteroids: An updated review. Niranjan Das, et al. Acta Pharm Sin B. 2021 Jul;11(7):1740-1766. PMC8343124, F12

Proposed mechanism of the anticancer effects of phytoecdysteroids through induction of cell death. Phytoecdysteroids interact through the ABCB1 transmembrane protein and activates mitochondrial apoptosis pathway as well as it suppresses oxidative stress and causes cell cycle arrest. These collectively lead to inhibition of cell proliferation and cell death. ABCB1, transmembrane efflux transporter; CAT, catalase; PARP, poly(ADP-ribose) polymerase; POX, peroxidase; ROS, reactive oxygen species; SOD, superoxide dismutase.

Text mining of the figure suggests these Homo sapiens genes: ABCB1, PARP1, COL11A2, PARP2, PARP3, PARP4, PARP6, PARP8, PARP9, PARP10, PARP11, PARP12, PARP14, PARP15, PARP16, TNKS, TNKS2, TIPARP, SOD1, SOD2, SOD3, PRODH, CAT, CRAT, GLYAT
